FGF16: innate immunity interactions
Curated in InnateDB. Organism: Homo sapiens.

- APP interacts with FGF16 (physical association). protein array, PMID 21832049